MNXR155571: Diacylglycerol Kinase(C16:0,C18:2)

Reaction: Diacylglycerol(plasmodium,C16:0,C18:2) (MNXM1092766) + ATP (MNXM3) = Phosphatidic acid(plasmodium,C16:0,C18:2) (MNXM1093598) + ADP (MNXM40333)
Not balanced or not checked.
Compounds:
- Diacylglycerol(plasmodium,C16:0,C18:2) (MNXM1092766; biggM:dag_pf_16_0_18_2)
- ATP (MNXM3; chebi:30616), C10H12N5O13P3, charge -4, SMILES NC1=NC=NC2=C1N=CN2[C@@H]1O[C@H](COP(=O)([O-])OP(=O)([O-])OP(=O)([O-])[O-])[C@@H](O)[C@H]1O
- Phosphatidic acid(plasmodium,C16:0,C18:2) (MNXM1093598; biggM:pa_pf_16_0_18_2)
- ADP (MNXM40333; chebi:456216), C10H12N5O10P2, charge -3, SMILES NC1=NC=NC2=C1N=CN2[C@@H]1O[C@H](COP(=O)([O-])OP(=O)([O-])[O-])[C@@H](O)[C@H]1O

The same reaction in each source database:
- BiGG DAGK_16_0_18_2 (Diacylglycerol Kinase(C16:0,C18:2)): ADP C10H12N5O10P2 + H+ + Phosphatidic acid(plasmodium,C16:0,C18:2) = ATP C10H12N5O13P3 + Diacylglycerol(plasmodium,C16:0,C18:2)
